Ubiquinone and other terpenoid-quinone biosynthesis in Saccharomyces cerevisiae S288C
Subsystem of Smallbone2013 - Yeast metabolic model with modular rate law (BioModels BIOMD0000000472), a genome-scale metabolic model of Saccharomyces cerevisiae S288C. It holds 1 reaction.
The model assigns no subsystems; reactions are grouped by the KEGG pathway of their KEGG reaction, so a group may be only a fragment of its pathway.

1. tyrosine transaminase
   3-(4-hydroxyphenyl)pyruvate + L-glutamate ⇌ 2-oxoglutarate + L-tyrosine  (cell)
   KEGG R00734